EC 1.1.1.44: phosphogluconate dehydrogenase (NADP+-dependent, decarboxylating) (BRENDA) (part 6 of 9)
Reaction: 6-phospho-D-gluconate + NADP+ = D-ribulose 5-phosphate + CO2 + NADPH + H+

Protein in Arabidopsis thaliana: Columbia, strain T87 [Yin 2008]; studied in [Lutterbey 2016]; PGD2 (Q9FWA3) [Fernandez-Fernandez 2016]; PGD3 (Q9FFR3), PGD2 (Q9FWA3), PGD1 (Q9SH69) [Corpas 2021]
Natural substrates and products in Arabidopsis thaliana: 6-phospho-D-gluconate + NADP+ -> D-ribulose 5-phosphate + CO2 + NADPH + H+ [Fernandez-Fernandez 2016]
Cofactors in Arabidopsis thaliana: NADP+ (dependent on) [Lutterbey 2016, Fernandez-Fernandez 2016]
Inhibitors (-) in Arabidopsis thaliana: the activityand transcript level of 6PGDH decreases to 67% of its initial activity after 7 days of phosphate starvation [Yin 2008]
Function in Arabidopsis thaliana: physiological function (the peroxisomal isoform is mainly involved in xenobiotic response, growth, and developmental processes) [Fernandez-Fernandez 2016]
Localisation in Arabidopsis thaliana: cytosol (isoform PGD1, PGD2, and PGD3) [Lutterbey 2016]; peroxisome (isoform PGD2) [Lutterbey 2016]; plastid (isoform PGD1 and PGD3) [Lutterbey 2016]; peroxisome [Fernandez-Fernandez 2016, Corpas 2021]; chloroplast [Corpas 2021]; cytosol [Corpas 2021]
Source tissue in Arabidopsis thaliana: culture condition:sucrose-grown cell [Yin 2008]; flower [Fernandez-Fernandez 2016]; leaf [Fernandez-Fernandez 2016]; seedling [Fernandez-Fernandez 2016]; stem [Fernandez-Fernandez 2016]
Subunits in Arabidopsis thaliana: homodimer or heterodimer [Lutterbey 2016]; x * 53577, calculated from amino acid sequence [Fernandez-Fernandez 2016]
Molecular weight in Arabidopsis thaliana: 53600 Da [Fernandez-Fernandez 2016]; 53300 calculated from sequence [Corpas 2021]; 53600 calculated from sequence [Corpas 2021]
pI in Arabidopsis thaliana: 7 (calculated from amino acid sequence) [Fernandez-Fernandez 2016]; Arabidopsis thaliana calculated from sequence 5.34 Arabidopsis thaliana calculated from sequence 5.62 Arabidopsis thaliana calculated from sequence 7.02 [Corpas 2021]
Names used in Arabidopsis thaliana: 6-phosphogluconate dehydrogenase [Yin 2008, Lutterbey 2016, Corpas 2021]; 6PGDH [Yin 2008, Lutterbey 2016]; PGD1 (isoform) [Lutterbey 2016]; PGD2 (isoform) [Lutterbey 2016]; PGD3 (isoform) [Lutterbey 2016]; p6PGDH [Fernandez-Fernandez 2016]; peroxisomal 6-phosphogluconate dehydrogenase [Fernandez-Fernandez 2016]; 6PGDH1 [Corpas 2021]; 6PGDH2 [Corpas 2021]; 6PGDH3 [Corpas 2021]; At1G64190 [Corpas 2021]; At3g02360 [Corpas 2021]; At5g41670 [Corpas 2021]

Protein in Saccharomyces cerevisiae: studied in [Rippa 1973, King 1974, Scott 1975, Beitner 1979, Adams 1983b, Miernyk 1984, Rendina 1984, Veronese 1984, Moritz 2000, Kato 1979, Sahin 2019]; baker's yeast [Graefe 1980]; GND1 (P38720) [He 2007]; GND1 (P38720), GND2 (P53319) (GND1 (P38720): MATalpha his3DELTA1 leu2DELTA0 lys2DELTA0 ura3DELTA0; GND2 (P53319): MATalpha his3DELTA1 leu2DELTA0 lys2DELTA0 ura3DELTA0) [Kwolek-Mirek 2019]
Natural substrates and products in Saccharomyces cerevisiae: 6-phospho-D-gluconate + NADP+ <=> D-ribulose 5-phosphate + CO2 + NADPH + H+ [Rippa 1973, Scott 1975, Graefe 1980, Adams 1983b, Miernyk 1984, Rendina 1984, Veronese 1984, Kato 1979]; 6-phospho-D-gluconate + NADP+ <=> D-ribulose 5-phosphate + CO2 + NADPH + H+ (enzyme specific for the oxidative pentose phosphate pathway) [King 1974, Beitner 1979, Moritz 2000]; 6-phospho-D-gluconate + NADP+ -> D-ribulose 5-phosphate + CO2 + NADPH + H+ [Sahin 2019]
Substrates and products in Saccharomyces cerevisiae: 6-phospho-D-gluconate + NADP+ <=> D-ribulose 5-phosphate + CO2 + NADPH + H+ [King 1974, Beitner 1979, Moritz 2000]; 6-phospho-D-gluconate + NADP+ -> D-ribulose 5-phosphate + CO2 + NADPH + H+ [He 2007]; 6-phospho-D-gluconate + NADP+ -> D-ribulose 5-phosphate + CO2 + NADPH + H+ (while the soluble enzyme (6PGDH) converted 33% of NADP+ in reaction medium upon 480 s, the immobilized enzyme performs 56% conversion of NADP+ at same time) [Sahin 2019]
Cofactors in Saccharomyces cerevisiae: NADP+ [Sahin 2019]
KM in Saccharomyces cerevisiae: 0.025 mM for NADP+ (pH 8.0) [Rendina 1984]; 0.031 mM for NADP+ (pH 9.03) [Rendina 1984]; 0.033 mM for NADP+ (pH 5.93) [Rendina 1984]; 0.068 mM for 6-phosphogluconate (pH 5.93) [Rendina 1984]; 0.153 mM for 6-phosphogluconate (pH 8.0) [Rendina 1984]; 3.13 mM for 6-phosphogluconate (pH 9.03) [Rendina 1984]; 0.035 mM for NADP+ (pH 7.5) [He 2007]; 0.0509 mM for 6-phospho-D-gluconate (pH 7.5) [He 2007]
Function in Saccharomyces cerevisiae: malfunction (disruption of glucose-6-phosphate dehydrogenase (ZWF1), 6-phosphogluconate dehydrogenase GND1 and 6-phosphogluconate dehydrogenase GND2 genes can decrease the ability of yeast cells to reproduction in the exponential phase of culture) [Kwolek-Mirek 2019]; physiological function (the enzyme is responsible for NADPH formation in the pentose phosphate pathway) [Kwolek-Mirek 2019]
Variants in Saccharomyces cerevisiae: truncated mutants without the C-terminal 35, 39 or 53 residues of Gnd1 completely lose their 6PGDH activity [He 2007]
Thermal stability in Saccharomyces cerevisiae: 48 °C [Veronese 1984]; 30 °C (both of the soluble and immobilized enzyme have the maximum thermal stability at 30°C) [Sahin 2019]; 40 °C (1 h, immobilized enzyme loses 84% of its initial activity, soluble enzyme loses 89% of its initial activity) [Sahin 2019]; 50 °C (1 h, immobilized enzyme loses 92% of its initial activity, soluble enzyme loses 97% of its initial activity) [Sahin 2019]
Stability in Saccharomyces cerevisiae: enzyme immobilized on 2-aminoethyl-3-aminopropyltriethoxysilane modified core-shell Fe3O4SiO2 magnetic nanoparticles maintains 62% of its initial activity after five cycles [Sahin 2019]; thermal, and storage stability of the enzyme (6PGDH) are improved with covalent immobilization of the enzyme (6PGDH) on 2-aminoethyl-3-aminopropyltriethoxysilane modified core-shell Fe3O4SiO2 magnetic nanoparticles [Sahin 2019]
Storage in Saccharomyces cerevisiae: 4°C, enzyme immobilized on 2-aminoethyl-3-aminopropyltriethoxysilane modified core-shell Fe3O4SiO2 magnetic nanoparticles maintains 35% of its initial activity after 22 days of storage [Sahin 2019]; 4°C, the soluble enzyme completely loses its initial activity after 15 days [Sahin 2019]
Crystal structure in Saccharomyces cerevisiae: hanging drop vapour diffusion method at 15°C, crystal structure of 6-phosphogluconate dehydrogenase determined at 2.37 Å resolution by molecular replacement [He 2007]
Application in Saccharomyces cerevisiae: biotechnology (immobilization of 6PDGH on ASMNPs can be an effective way for its biotechnological and biosensor applications) [Sahin 2019]
Names used in Saccharomyces cerevisiae: 6-phosphogluconate dehydrogenase Gnd1 [He 2007]; 6PGDH [He 2007, Sahin 2019]; 6PGDH/Gnd1 [He 2007]; 6-phosphogluconate dehydrogenase [Kwolek-Mirek 2019, Sahin 2019]; Gnd1p [Kwolek-Mirek 2019]; Gnd2p [Kwolek-Mirek 2019]

Protein in Phormidium sp.: filamentous cyanobacterium [Sawa 1985]
Natural substrates and products in Phormidium sp.: 6-phospho-D-gluconate + NADP+ <=> D-ribulose 5-phosphate + CO2 + NADPH + H+ (enzyme specific for the oxidative pentose phosphate pathway) [Sawa 1985]
Substrates and products in Phormidium sp.: 6-phospho-D-gluconate + NADP+ <=> D-ribulose 5-phosphate + CO2 + NADPH + H+ [Sawa 1985]
Cofactors in Phormidium sp.: NADP+ (no activity observed when NAD+ is substituted for NADP+) [Sawa 1985]
Metals and ions in Phormidium sp.: Ca2+ (activated by 1 mM CaCl2, relative activity 146.6%) [Sawa 1985]; Mn2+ (activated by 1 mM MnCl2, relative activity 142.1%) [Sawa 1985]
Activators (+) in Phormidium sp.: AMP (1 mM, relative activity 105%) [Sawa 1985]
Inhibitors (-) in Phormidium sp.: 5,5'-dithiobis(2-nitrobenzoic acid) [Sawa 1985]; ADP [Sawa 1985]; ATP [Sawa 1985]; Cd2+ [Sawa 1985]; Cu2+ [Sawa 1985]; D-fructose 1,6-diphosphate [Sawa 1985]; D-fructose 6-phosphate [Sawa 1985]; D-ribulose 5-phosphate [Sawa 1985]; Hg2+ (HgCl2) [Sawa 1985]; N-ethylmaleimide [Sawa 1985]; NADPH [Sawa 1985]; p-chloromercuribenzoate [Sawa 1985]; Rose bengal [Sawa 1985]; Zn2+ [Sawa 1985]
KM in Phormidium sp.: 0.013 mM for NADP+ [Sawa 1985]; 0.036 mM for 6-phosphogluconate [Sawa 1985]
Specific activity in Phormidium sp.: 38 µmol/min/mg [Sawa 1985]
Subunits in Phormidium sp.: dimer (2 * 52000, SDS-PAGE) [Sawa 1985]
Molecular weight in Phormidium sp.: 52000 Da (2 * 52000, SDS-PAGE) [Sawa 1985]; 104000 Da (gel filtration) [Sawa 1985]
pH optimum in Phormidium sp.: 8 [Sawa 1985]
pH range in Phormidium sp.: 4-9.6 [Sawa 1985]
Temperature optimum in Phormidium sp.: 40 °C [Sawa 1985]
pH stability in Phormidium sp.: 6-9 [Sawa 1985]
Thermal stability in Phormidium sp.: 50 °C (stable below, retains 50% original activity at 57°C) [Sawa 1985]
Stability in Phormidium sp.: stable in 1 mM urea [Sawa 1985]

Protein in Ctenopharyngodon idella: grass carp [Sun 2013]
Natural substrates and products in Ctenopharyngodon idella: 6-phospho-D-gluconate + NADP+ <=> D-ribulose 5-phosphate + CO2 + NADPH + H+ [Sun 2013]
Cofactors in Ctenopharyngodon idella: NADP+ (dependent on) [Sun 2013]
Inhibitors (-) in Ctenopharyngodon idella: 6-phospho-D-gluconate (substrate inhibition) [Sun 2013]; Al3+ [Sun 2013]; Cd2+ (competitive inhibition) [Sun 2013]; Cu2+ (competitive inhibition) [Sun 2013]; NADP+ (substrate inhibition) [Sun 2013]; NADPH (competitive inhibition) [Sun 2013]; Zn2+ (competitive inhibition) [Sun 2013]
Ki in Ctenopharyngodon idella: 0.0285 mM for Cd2+ (at pH 8.0 and 25°C) [Sun 2013]; 0.032 mM for NADPH (at pH 8.0 and 25°C) [Sun 2013]; 0.084 mM for Cu2+ (at pH 8.0 and 25°C) [Sun 2013]; 0.12 mM for NADP+ (at pH 8.0 and 25°C) [Sun 2013]; 0.144 mM for Zn2+ (at pH 8.0 and 25°C) [Sun 2013]; 2.05 mM for 6-phospho-D-gluconate (at pH 8.0 and 25°C) [Sun 2013]
IC50 in Ctenopharyngodon idella: 0.045 mM for Cd2+ (at pH 8.0 and 25°C) [Sun 2013]; 0.099 mM for Zn2+ (at pH 8.0 and 25°C) [Sun 2013]; 0.293 mM for Cu2+ (at pH 8.0 and 25°C) [Sun 2013]; 1.526 mM for Al3+ (at pH 8.0 and 25°C) [Sun 2013]
KM in Ctenopharyngodon idella: 0.0052 mM for NADP+ (at pH 8.0 and 25°C) [Sun 2013]; 0.019 mM for 6-phospho-D-gluconate (at pH 8.0 and 25°C) [Sun 2013]
Specific activity in Ctenopharyngodon idella: 0.017 µmol/min/mg (unpurified enzyme, at pH 8.0 and 25°C) [Sun 2013]; 5.259 µmol/min/mg (after 309fold purification, at pH 8.0 and 25°C) [Sun 2013]
Source tissue in Ctenopharyngodon idella: hepatopancreas [Sun 2013]
Subunits in Ctenopharyngodon idella: homodimer (2 * 57000, SDS-PAGE) [Sun 2013]
Molecular weight in Ctenopharyngodon idella: 57000 Da (2 * 57000, SDS-PAGE) [Sun 2013]
pH optimum in Ctenopharyngodon idella: 8 [Sun 2013]
Temperature optimum in Ctenopharyngodon idella: 50 °C [Sun 2013]
Purification in Ctenopharyngodon idella: 2',5'-ADP-Sepharose 4B column chromatography [Sun 2013]
Names used in Ctenopharyngodon idella: 6-phosphogluconate dehydrogenase [Sun 2013]; 6PGD [Sun 2013]

Protein in Enterococcus faecalis: ATCC 27792, formerly designated as strain MR [Bridges 1975a, Bridges 1975b]; studied in [Veronese 1976, Sawa 1985, Sugimoto 1987]
Natural substrates and products in Enterococcus faecalis: 6-phospho-D-gluconate + NADP+ <=> D-ribulose 5-phosphate + CO2 + NADPH + H+ [Bridges 1975a, Bridges 1975b, Veronese 1976, Sawa 1985, Sugimoto 1987]
Substrates and products in Enterococcus faecalis: D-ribulose 5-phosphate + CO2 + NADPH <=> 6-phospho-D-gluconate + NADP+ (reverse reaction only to a very limited extent) [Bridges 1975b]
Cofactors in Enterococcus faecalis: NADP+ (specific for NADP+, no activity observed when NAD+ is substituted for NADP+) [Bridges 1975a]; NADP+ [Veronese 1976, Sawa 1985, Sugimoto 1987]; NAD+ (NAD+ specific) [Sugimoto 1987]
Activators (+) in Enterococcus faecalis: D-gluconate (induced by) [Sugimoto 1987]
Inhibitors (-) in Enterococcus faecalis: Cd2+ [Bridges 1975a, Sawa 1985]; Cu2+ [Bridges 1975a, Sawa 1985]; D-fructose 1,6-diphosphate [Bridges 1975a, Bridges 1975b, Veronese 1976, Sawa 1985, Sugimoto 1987]; p-chloromercuribenzoate [Bridges 1975a, Veronese 1976, Sawa 1985]; Zn2+ [Bridges 1975a, Sawa 1985]; 5,5'-dithiobis(2-nitrobenzoic acid) [Bridges 1975b, Veronese 1976, Sawa 1985]; p-hydroxymercuribenzoate [Bridges 1975b]
KM in Enterococcus faecalis: 0.015 mM for NADP+ [Bridges 1975a, Bridges 1975b]; 0.024 mM for 6-phosphogluconate [Bridges 1975a, Bridges 1975b]
Specific activity in Enterococcus faecalis: 14.47 µmol/min/mg [Bridges 1975a, Bridges 1975b]
Subunits in Enterococcus faecalis: dimer (SDS-PAGE) [Bridges 1975a]; dimer (2 * 52000, SDS-PAGE) [Bridges 1975b]; dimer [Veronese 1976, Sawa 1985]
Molecular weight in Enterococcus faecalis: 108000 Da (sedimentation equilibrium) [Bridges 1975a, Bridges 1975b]; 52000 Da (2 * 52000, SDS-PAGE) [Bridges 1975b]; 106000-115000 Da (gel filtration) [Bridges 1975b]; 106000-115000 Da [Veronese 1976]; 108000 Da [Sawa 1985]
pH optimum in Enterococcus faecalis: 7.6-8 [Bridges 1975a]; 7.5-8 [Sawa 1985, Sugimoto 1987]
Storage in Enterococcus faecalis: 5°C, purified enzyme is stable to storage in 50 mM Tris HCl buffer, pH 7.5, 10 mM dithiothreitol and 20% glycerol, no significant decrease in activity occurs over a 2 week period [Bridges 1975a, Bridges 1975b]
Names used in Enterococcus faecalis: D-gluconate-6-phosphate dehydrogenase [Bridges 1975a]

Protein in Mus musculus: mouse [Procsal 1972]; studied in [Rho 2005, Shin 2008]; Pgd (Q9DCD0) [Daneshmandi 2021]
Natural substrates and products in Mus musculus: 6-phospho-D-gluconate + NADP+ <=> D-ribulose 5-phosphate + CO2 + NADPH + H+ [Procsal 1972]; 6-phospho-D-gluconate + NADP+ -> D-ribulose 5-phosphate + CO2 + NADPH + H+ (the enzyme is involved in the oxidative pentose phosphate pathway) [Daneshmandi 2021]
Substrates and products in Mus musculus: 6-phospho-D-gluconate + NADP+ -> D-ribulose 5-phosphate + CO2 + NADPH + H+ [Rho 2005, Shin 2008, Daneshmandi 2021]
Cofactors in Mus musculus: NADP+ [Rho 2005, Shin 2008]
Inhibitors (-) in Mus musculus: (-)-catechin gallate (NADP+-competitive inhibitor of glucose-6-phosphate dehydrogenase) [Shin 2008]; (-)-epicatechin gallate [Shin 2008]; (-)-epigallocatechin (NADP+-competitive inhibitor of glucose-6-phosphate dehydrogenase) [Shin 2008]; (-)-epigallocatechin gallate (NADP+-competitive inhibitor of glucose-6-phosphate dehydrogenase) [Shin 2008]; (-)-gallocatechin gallate (NADP+-competitive inhibitor of glucose-6-phosphate dehydrogenase) [Shin 2008]; not inhibited by ungallated catechins like (-)-epigallocatechin, (-)-gallocatechin, (-)-epicatechin, (-)-catechin, and dehydroepiandrosterone [Shin 2008]; 6-aminonicotinamide [Daneshmandi 2021]
IC50 in Mus musculus: 0.00072 mM for (-)-epigallocatechin gallate (in 0.1 M Tris buffer (pH 7.5), 150 mM NaCl, 6 mM MgCl2, at 30°C) [Shin 2008]; 0.00121 mM for (-)-epicatechin gallate (in 0.1 M Tris buffer (pH 7.5), 150 mM NaCl, 6 mM MgCl2, at 30°C) [Shin 2008]; 0.00128 mM for (-)-catechin gallate (in 0.1 M Tris buffer (pH 7.5), 150 mM NaCl, 6 mM MgCl2, at 30°C) [Shin 2008]; 0.00145 mM for (-)-gallocatechin gallate (in 0.1 M Tris buffer (pH 7.5), 150 mM NaCl, 6 mM MgCl2, at 30°C) [Shin 2008]
Function in Mus musculus: drug target (blockade of 6-phosphogluconate dehydrogenase reprograms CD8+ T cell metabolism to support superior effector function with higher tumoricidal activity. This metabolic checkpoint represents a key therapeutic target for cancer immunotherapies) [Daneshmandi 2021]; malfunction (blockade of 6-phosphogluconate dehydrogenase generates CD8+ effector T cells with enhanced anti-tumor function) [Daneshmandi 2021]; metabolism (the enzyme is involved in the oxidative pentose phosphate pathway) [Daneshmandi 2021]; physiological function (the enzyme is a modulator of CD8+ T cell activation and differentiation) [Daneshmandi 2021]
Source tissue in Mus musculus: liver [Procsal 1972]; adipocyte [Rho 2005, Shin 2008]; 3T3-L1 cell [Shin 2008]; lymphocyte (from spleen, lymph node or thymus) [Daneshmandi 2021]
Names used in Mus musculus: 6-phosphogluconate dehydrogenase [Rho 2005, Shin 2008, Daneshmandi 2021]; 6PGDH [Rho 2005]; 6PGD [Shin 2008, Daneshmandi 2021]

Protein in Ricinus communis: castor bean, Baker 296 "Dwarf" [Simcox 1978, Miernyk 1984]; studied in [Ishida 1993]
Natural substrates and products in Ricinus communis: 6-phospho-D-gluconate + NADP+ <=> D-ribulose 5-phosphate + CO2 + NADPH + H+ (endosperm contains both cytosolic and plastic glycolytic and pentose phosphate pathway) [Simcox 1978]; 6-phospho-D-gluconate + NADP+ <=> D-ribulose 5-phosphate + CO2 + NADPH + H+ (enzyme specific for the oxidative pentose phosphate pathway) [Simcox 1978, Ishida 1993]; 6-phospho-D-gluconate + NADP+ <=> D-ribulose 5-phosphate + CO2 + NADPH + H+ [Miernyk 1984]
Substrates and products in Ricinus communis: 6-phospho-D-gluconate + NADP+ <=> D-ribulose 5-phosphate + CO2 + NADPH + H+ [Simcox 1978, Ishida 1993]
Metals and ions in Ricinus communis: Mg2+ (MgCl2 stimulation for the oxidative decarboxylation of 6-phosphogluconate) [Simcox 1978]
Inhibitors (-) in Ricinus communis: D-fructose 2,6-bisphosphate [Miernyk 1984]; D-Glucose 1,6-bisphosphate [Miernyk 1984]
KM in Ricinus communis: 0.0041 mM for NADP+ (cytosolic isoenzyme) [Simcox 1978]; 0.0054 mM for NADP+ (proplastid isoenzyme) [Simcox 1978]; 0.0096 mM for 6-phosphogluconate (proplastid isoenzyme) [Simcox 1978]; 0.012 mM for 6-phosphogluconate (cytosolic isoenzyme) [Simcox 1978]; 1.7 mM for MgCl2 (cytosolic isoenzyme) [Simcox 1978]; 2.4 mM for MgCl2 (proplastid isoenzyme) [Simcox 1978]
Specific activity in Ricinus communis: 13.6 µmol/min/mg [Simcox 1978]; 38 µmol/min/mg (cytoplasmic isoenzyme) [Simcox 1978]
Localisation in Ricinus communis: cytosol [Simcox 1978, Miernyk 1984, Ishida 1993]; proplastid [Simcox 1978]; plastid [Miernyk 1984, Ishida 1993]
Source tissue in Ricinus communis: endosperm [Simcox 1978, Miernyk 1984, Ishida 1993]; leaf [Simcox 1978, Miernyk 1984, Ishida 1993]; seed [Simcox 1978, Miernyk 1984]
Subunits in Ricinus communis: dimer (2 * 55000, SDS-PAGE) [Simcox 1978]; dimer (2 * 54000, cytosolic isoenzyme, SDS-PAGE) [Simcox 1978]
Molecular weight in Ricinus communis: 54000 Da (2 * 54000, cytosolic isoenzyme, SDS-PAGE) [Simcox 1978]; 55000 Da (2 * 55000, SDS-PAGE) [Simcox 1978]
pH optimum in Ricinus communis: 7.8-8 (cytosolic and proplastid isoenzymes) [Simcox 1978]
Stability in Ricinus communis: both isoenzymes stabilized by the H2PO4- [Simcox 1978]

Protein in Nicotiana tabacum: W-38 [Al-Quadan 1981a, Al-Quadan 1981b]; studied in [Miernyk 1984]; cv. Samsun, healthy plants and plants infected with potato virus Y [Sindelar 2002]
Natural substrates and products in Nicotiana tabacum: 6-phospho-D-gluconate + NADP+ <=> D-ribulose 5-phosphate + CO2 + NADPH + H+ (enzyme specific for the oxidative pentose phosphate pathway) [Al-Quadan 1981a, Al-Quadan 1981b]; 6-phospho-D-gluconate + NADP+ <=> D-ribulose 5-phosphate + CO2 + NADPH + H+ [Miernyk 1984]; 6-phosphono-D-gluconate + NADP+ -> D-ribulose 5-phosphate + CO2 + NADPH (the glucose-6-phosphate dehydrogenase/6-phosphogluconate dehydrogenase ratio in plants infected with potato virus Y is lower than in healthy plants, with glucose 6-phosphate dehydrogenase being the regulating enzyme of the oxidative pentosephosphate pathway) [Sindelar 2002]
Substrates and products in Nicotiana tabacum: 6-phospho-D-gluconate + NADP+ <=> D-ribulose 5-phosphate + CO2 + NADPH + H+ [Al-Quadan 1981a, Al-Quadan 1981b]; 6-phosphono-D-gluconate + NADP+ -> D-ribulose 5-phosphate + CO2 + NADPH [Sindelar 2002]
Activators (+) in Nicotiana tabacum: 2,3-diphosphoglycerate (activates both isoenzymes up to 200% of their original activity) [Al-Quadan 1981a]
Inhibitors (-) in Nicotiana tabacum: 6-methoxy-7-hydroxycoumarin (scopolin) [Al-Quadan 1981a]; caffeic acid [Al-Quadan 1981a]; chlorogenic acid [Al-Quadan 1981a]; D-Glucose 1,6-bisphosphate [Al-Quadan 1981a, Miernyk 1984]; esculetin [Al-Quadan 1981a]; esculin [Al-Quadan 1981a]; ferulic acid [Al-Quadan 1981a]; p-coumaric acid [Al-Quadan 1981a]; scopoletin [Al-Quadan 1981a]; infection with potato virus Y increases the enzyme activity but decreases the 6-phosphono-D-gluconate content, maximal decrease of 30-50% at period of the highest virus replication [Sindelar 2002]
Specific activity in Nicotiana tabacum: activity in healthy and infected leaves during 9 days [Sindelar 2002]
Localisation in Nicotiana tabacum: chloroplast [Sindelar 2002]; cytosol [Sindelar 2002]; protoplast [Sindelar 2002]
Source tissue in Nicotiana tabacum: leaf [Al-Quadan 1981a, Miernyk 1984, Sindelar 2002]
Molecular weight in Nicotiana tabacum: 69000-72000 Da (2 isoenzymes, gel filtration) [Al-Quadan 1981a, Al-Quadan 1981b]
pH optimum in Nicotiana tabacum: 7-9 (both isoenzymes) [Al-Quadan 1981b]
Purification in Nicotiana tabacum: partially, fractionation [Sindelar 2002]
Names used in Nicotiana tabacum: 6-phosphonogluconate dehydrogenase [Sindelar 2002]; 6PG DH [Sindelar 2002]

Protein in Leishmania donovani: studied in [Dardonville 2004]
Substrates and products in Leishmania donovani: 3-keto-6-phospho-D-gluconate -> D-ribulose 5-phosphate + CO2 (via 1,2-enediol intermediate) [Dardonville 2004]; 6-phospho-D-gluconate + NADP+ -> D-ribulose 5-phosphate + CO2 + NADPH + H+ (overall reaction) [Dardonville 2004]; 6-phospho-D-gluconate + NADP+ -> 3-keto-6-phospho-D-gluconate + NADPH + H+ [Dardonville 2004]
Cofactors in Leishmania donovani: NADP+ [Dardonville 2004]
Inhibitors (-) in Leishmania donovani: (2R)-(2-hydroxy-3-phosphonooxypropane-1-sulfinyl)acetic acid (compound shows in vitro antiparasitic activity) [Dardonville 2004]; (2R,3R)-2,3,4,N-tetrahydroxybutyramide (compound shows in vitro antiparasitic activity) [Dardonville 2004]; (3aR,6aR)-2,2-dimethyldihydrofuro[3,4-d][1,3]dioxol-4-one (compound shows in vitro antiparasitic activity) [Dardonville 2004]; (3R,4R)-3,4-di(tetrahydro-2H-pyranyloxy)tetrahydro-2-furanone (compound shows in vitro antiparasitic activity) [Dardonville 2004]; (4R,5R)-5-hydroxymethyl-2,2-dimethyl-[1,3]dioxolane-4-carboxylic acid benzyloxyamide (compound shows in vitro antiparasitic activity) [Dardonville 2004]; 2-deoxy-6-phosphono-D-gluconate (compound shows in vitro antiparasitic activity) [Dardonville 2004]; 4,N-dihydroxy(2R,3R)-2,3-bis(tetrahydropyran-2-yloxy)butyramide (compound shows in vitro antiparasitic activity) [Dardonville 2004]; 4-phospho-D-erythronamide (compound shows in vitro antiparasitic activity) [Dardonville 2004]; 4-phospho-D-erythronate (compound shows in vitro antiparasitic activity) [Dardonville 2004]; 4-phospho-D-erythronohydroxamic acid (compound shows low in vitro antiparasitic activity) [Dardonville 2004]; acetic acid (1R,2R)-2-acetoxy-1-(acetylbenzyloxyaminocarbonyl)-3-(bis(benzyloxy)phosphoryloxy)propyl ester (compound shows in vitro antiparasitic activity) [Dardonville 2004]; acetic acid (1R,2R)-2-acetoxy-1-benzyloxycarbamoyl-3-(bis(benzyloxy)phosphoryloxy)propyl ester (compound shows in vitro antiparasitic activity) [Dardonville 2004]; IC50 for antiparasitic activity of inhibitors, overview [Dardonville 2004]; phosphoric acid dibenzyl ester (2R,3R)-3-benzyloxycarbamoyl-2,3-dihydroxypropyl ester (compound shows in vitro antiparasitic activity) [Dardonville 2004]; phosphoric acid dibenzyl ester (4R,5R)-5-benzyloxycarbamoyl-2,2-dimethyl-[1,3]dioxolan-4-ylmethyl ester (compound shows in vitro antiparasitic activity) [Dardonville 2004]; phosphoric acid mono-[(5R,4R)-5-hydroxycarbamoyl-2,2-dimethyl[1,3]dioxolan-4-ylmethyl] ester (compound shows low in vitro antiparasitic activity) [Dardonville 2004]; [(2R)-2,3-dihydroxypropylsulfanyl]acetic acid benzyl ester (compound shows in vitro antiparasitic activity) [Dardonville 2004]; [(2R)-2-acetoxy-3-(bis(benzyloxy)phosphoryloxy)-propane-1-sulfinyl]acetic acid benzyl ester (compound shows in vitro antiparasitic activity) [Dardonville 2004]; [(2R)-2-acetoxy-3-(bis(benzyloxy)phosphoryloxy)-propylsulfanyl]acetic acid (compound shows in vitro antiparasitic activity) [Dardonville 2004]
Inhibitors (-) in Leishmania donovani: [(4R)-2,2-dimethyl-[1,3]dioxolan-4-ylmethylsulfanyl]acetic acid benzyl ester (compound shows low in vitro antiparasitic activity) [Dardonville 2004]; [3-(bis(benzyloxy)phosphoryloxy)-(2R)-2-hydroxypropane-1-sulfinyl]acetic acid (compound shows in vitro antiparasitic activity) [Dardonville 2004]; [3-(bis(benzyloxy)phosphoryloxy)-(2R)-2-hydroxypropane-1-sulfinyl]acetic acid benzyl ester (compound shows in vitro antiparasitic activity) [Dardonville 2004]
Names used in Leishmania donovani: 6-phosphogluconate dehydrogenase [Dardonville 2004]; 6PGDH [Dardonville 2004]

References:
[Procsal 1972] Procsal, D.; Holten, D. Purification and properties of rat liver 6-phosphogluconate dehydrogenase. Activity at normal in vivo concentration (1972), Biochemistry, 11, 1310-1314.
[Rippa 1973] Rippa, M.; Signorini, M.; Dallocchio, F. A multiple role for the coenzyme in the mechanism of action of 6-phosphogluconate dehydrogenase (1973), J. Biol. Chem., 248, 4920-4925.
[King 1974] King, J. 6-Phosphogluconat-dehydrogenase (1974), Methods Enzym. Anal. , 3rd Ed. (Bergmeyer, H. U. , ed. ), 1, 668-672.
[Scott 1975] Scott, W.A.; Abramsky, T. 6-Phosphogluconate dehydrogenase from Neurospora crassa (1975), Methods Enzymol., 41, 227-231.
[Bridges 1975a] Bridges, R.B.; Wittenberger, C.L. 6-Phosphogluconate dehydrogenase from Streptococcus faecalis (1975), Methods Enzymol., 41, 232-237.
[Bridges 1975b] Bridges, R.B.; Palumbo, M.P.; Wittenberger, C.L. Purification and properties of an NADP-specific 6-phosphogluconate dehydrogenase from Streptococcus faecalis (1975), J. Biol. Chem., 250, 6093-6100.
[Veronese 1976] Veronese, F.M.; Boccu, E.; Fontana, A. Isolation and properties of 6-phosphogluconate dehydrogenase from Escherichia coli. Some Comparisons with the thermophilic enzyme from Bacillus stearothermophilus (1976), Biochemistry, 15, 4026-4033.
[Simcox 1978] Simcox, P.D.; Dennis, D.T. 6-Phosphogluconate dehydrogenase isoenzymes from the developing endosperm of Ricinus communis L. (1978), Plant Physiol., 62, 287-290.
[Beitner 1979] Beitner, R.; Nordenberg, J. Inhibition of 6-phosphogluconate dehydrogenase(decarboxylating) by glucose 1,6-bisphosphate (1979), Biochim. Biophys. Acta, 583, 266-269.
[Graefe 1980] Graefe, U.; Bormann, E.J.; Truckenbrodt, G. Control by phospho-adenosinediphospho-ribose of NADP-dependent isocitrate dehydrogenase and 6-phosphogluconate dehydrogenase in Streptomyces griseus (1980), Z. Allg. Mikrobiol., 20, 607-611.
[Al-Quadan 1981a] Al-Quadan, F.; Wender, S.H.; Smith, E.C. The effect of some phenolic compounds on the activity of 6-phosphogluconate dehydrogenase from tobacco tissue cultures (1981), Phytochemistry, 20, 961-964.
[Al-Quadan 1981b] Al-Quadan, F.; Wender, S.H.; Smith, E.C. Comparison of tryptic peptide maps of two isoenzymes of 6-phosphogluconate dehydrogenase from tobacco tissue cultures (1981), Phytochemistry, 20, 1201-1203.
[Adams 1983b] Adams, M.J.; Gover, S.; Pickersgill, R.W.; Helliwell, J.R. Structure-function relationships of NAD+ and NADP+-dependent dehydrogenases with particular reference to the three-dimensional structure of 6-phosphogluconate dehydrogenase (1983), Biochem. Soc. Trans., 11, 429-435.
[Miernyk 1984] Miernyk, J.A.; MacDougall, P.S.; Dennis, D.T. In vitro inhibition of the plastid and cytosolic isozymes of 6-phosphogluconate dehydrogenase from developing endosperm of Ricinus communis by fructose 2,6-bisphosphate (1984), Plant Physiol., 76, 1093-1094.
[Rendina 1984] Rendina, A.R.; Hermes, J.D.; Cleland, W.W. Use of multiple isotope effects to study the mechanism of 6-phosphogluconate dehydrogenase (1984), Biochemistry, 23, 6257-6262.
[Veronese 1984] Veronese, F.M.; Boccu, E.; Schiavon, O.; Grandi, C.; Fontana, A. General stability of thermophilic enzymes: Studies on 6-phosphogluconate dehydrogenase from Bacillus stearothermophilus and yeast (1984), J. Appl. Biochem., 6, 39-47.
[Sawa 1985] Sawa, Y.; Suzuki, K.; Ochiai, H. Purification and characterization of 6-phosphogluconate dehydrogenase from Phormidium sp. (1985), Agric. Biol. Chem., 49, 2543-2549.
[Sugimoto 1987] Sugimoto, S.I.; Shiho, I. Regulation of 6-phosphogluconate dehydrogenase in Brevibacterium flavum (1987), Agric. Biol. Chem., 51, 1257-1263.
[Ishida 1993] Ishida, S.; Ashihara, H. Isoenzymes of phosphogluconate dehydrogenase (decarboxylating) from suspension-cultured Cataranthus roseus cells (1993), Phytochemistry, 33, 1307-1311.
[Moritz 2000] Moritz, B.; Striegel, K.; de Graaf, A.A.; Sahm, H. Kinetic properties of the glucose-6-phosphate and 6-phosphogluconate dehydrogenases from Corynebacterium glutamicum and their application for predicting pentose phosphate pathway flux in vivo (2000), Eur. J. Biochem., 267, 3442-3452.
[Kato 1979] Kato, N.; Sahm, H.; Schutte, H.; Wagner, F. Purification and properties of glucose-6-phosphate dehydrogenase and 6-phosphogluconate dehydrogenase from a methanol-utilizing yeast, Candida boidinii (1979), Biochim. Biophys. Acta, 566, 1-11.
[Sindelar 2002] Sindelar, L.; Sindelarova, M. Glucose-6-phosphate dehydrogenase/6-phosphogluconate dehydrogenase ratio and the glucose-6-phosphate, 6-phosphogluconate and fructose-6-phosphate contents in tobacco plants infected with potato virus Y (2002), Biol. Plant., 45, 575-580.
[Dardonville 2004] Dardonville, C.; Rinaldi, E.; Barrett, M.P.; Brun, R.; Gilbert, I.H.; Hanau, S. Selective inhibition of Trypanosoma brucei 6-phosphogluconate dehydrogenase by high-energy intermediate and transition-state analogues (2004), J. Med. Chem., 47, 3427-3437.
[Rho 2005] Rho, H.K.; Park, J.; Suh, J.H.; Kim, J.B. Transcriptional regulation of mouse 6-phosphogluconate dehydrogenase by ADD1/SREBP1c (2005), Biochem. Biophys. Res. Commun., 332, 288-296.
[Shin 2008] Shin, E.S.; Park, J.; Shin, J.M.; Cho, D.; Cho, S.Y.; Shin, D.W.; Ham, M.; Kim, J.B.; Lee, T.R. Catechin gallates are NADP+-competitive inhibitors of glucose-6-phosphate dehydrogenase and other enzymes that employ NADP+ as a coenzyme (2008), Bioorg. Med. Chem., 16, 3580-3586.
[He 2007] He, W.; Wang, Y.; Liu, W.; Zhou, C. Crystal structure of Saccharomyces cerevisiae 6-phosphogluconate dehydrogenase Gnd1 (2007), BMC Struct. Biol., 7, 38.
[Yin 2008] Yin, Y.; Ashihara, H. Expression of glucose-6-phosphate dehydrogenase and 6-phosphogluconate dehydrogenase isoform genes in suspension-cultured Arabidopsis thaliana cells (2008), Z. Naturforsch. C, 63, 713-720.
[Sun 2013] Sun, L.D.; Luo, Z.; Hu, W.; Zhuo, M.Q.; Zheng, J.L.; Chen, Q.L.; Liang, X.F.; Xiong, B.X. Purification and characterization of 6-phosphogluconate dehydrogenase (6-PGD) from grass carp (Ctenopharyngodon idella) hepatopancreas (2013), Indian J. Biochem. Biophys., 50, 554-561.
[Lutterbey 2016] Lutterbey, M.C.; von Schaewen, A. Analysis of homo- and hetero-dimerization among the three 6-phosphogluconate dehydrogenase isoforms of Arabidopsis (2016), Plant Signal. Behav., 11, e1207034.
[Fernandez-Fernandez 2016] Fernandez-Fernandez, A.D.; Corpas, F.J. In silico analysis of Arabidopsis thaliana peroxisomal 6-phosphogluconate dehydrogenase (2016), Scientifica, 2016, 3482760.
[Daneshmandi 2021] Daneshmandi, S.; Cassel, T.; Lin, P.; Higashi, R.M.; Wulf, G.M.; Boussiotis, V.A.; Fan, T.W.; Seth, P. Blockade of 6-phosphogluconate dehydrogenase generates CD8+ effector Tcells with enhanced anti-tumor function (2021), Cell Rep., 34, 108831 .
[Kwolek-Mirek 2019] Kwolek-Mirek, M.; Maslanka, R.; Molon, M. Disorders in NADPH generation via pentose phosphate pathway influence the reproductive potential of the Saccharomyces cerevisiae yeast due to changes in redox status (2019), J. Cell. Biochem., 120, 8521-8533 .
[Corpas 2021] Corpas, F.J.; Gonzalez-Gordo, S.; Palma, J.M. Nitric oxide and hydrogen sulfide modulate the NADPH-generating enzymatic system in higher plants (2021), J. Exp. Bot., 72, 830-847 .
[Sahin 2019] Sahin, S. Stability evaluation of 6-phosphogluconate dehydrogenase immobilized on amino-functionalized magnetic nanoparticles (2019), Prep. Biochem. Biotechnol., 49, 590-596 .